jinfukang (part 6 of 14)
Homo sapiens, Comparative Toxicogenomics Database, MeSH C544151

- [Cisplatin co-treated with jinfukang] results in decreased expression of FHIT mRNA (PMID 27392435)
- [Cisplatin co-treated with jinfukang] results in increased expression of FHOD3 mRNA (PMID 27392435)
- Cisplatin promotes the reaction [jinfukang results in increased expression of FIG4 mRNA] (PMID 27392435)
- jinfukang promotes the reaction [Cisplatin results in increased expression of FIG4 mRNA] (PMID 27392435)
- [Cisplatin co-treated with jinfukang] results in decreased expression of FIGN mRNA (PMID 27392435)
- [Cisplatin co-treated with jinfukang] results in decreased expression of FILIP1L mRNA (PMID 27392435)
- [Cisplatin co-treated with jinfukang] results in decreased expression of FIP1L1 mRNA (PMID 27392435)
- [Cisplatin co-treated with jinfukang] results in decreased expression of FIRRM mRNA (PMID 27392435)
- [Cisplatin co-treated with jinfukang] results in decreased expression of FJX1 mRNA (PMID 27392435)
- Cisplatin promotes the reaction [jinfukang results in decreased expression of FKBP1B mRNA] (PMID 27392435)
- jinfukang promotes the reaction [Cisplatin results in decreased expression of FKBP1B mRNA] (PMID 27392435)
- [Cisplatin co-treated with jinfukang] results in increased expression of FKBP6 mRNA (PMID 27392435)
- [Cisplatin co-treated with jinfukang] results in increased expression of FKBP7 mRNA (PMID 27392435)
- [Cisplatin co-treated with jinfukang] results in decreased expression of FLNA mRNA (PMID 27392435)
- [Cisplatin co-treated with jinfukang] results in increased expression of FLRT1 mRNA (PMID 27392435)
- [Cisplatin co-treated with jinfukang] results in decreased expression of FLRT2 mRNA (PMID 27392435)
- [Cisplatin co-treated with jinfukang] results in increased expression of FLT3LG mRNA (PMID 27392435)
- [Cisplatin co-treated with jinfukang] results in increased expression of FLVCR1-DT mRNA (PMID 27392435)
- [Cisplatin co-treated with jinfukang] results in increased expression of FLYWCH1 mRNA (PMID 27392435)
- [Cisplatin co-treated with jinfukang] results in increased expression of FMN1 mRNA (PMID 27392435)
- Cisplatin promotes the reaction [jinfukang results in decreased expression of FMN2 mRNA] (PMID 27392435)
- jinfukang promotes the reaction [Cisplatin results in decreased expression of FMN2 mRNA] (PMID 27392435)
- [Cisplatin co-treated with jinfukang] results in decreased expression of FMNL1 mRNA (PMID 27392435)
- [Cisplatin co-treated with jinfukang] results in decreased expression of FN1 mRNA (PMID 27392435)
- [Cisplatin co-treated with jinfukang] results in increased expression of FNDC10 mRNA (PMID 27392435)
- [Cisplatin co-treated with jinfukang] results in increased expression of FNDC4 mRNA (PMID 27392435)
- [Cisplatin co-treated with jinfukang] results in decreased expression of FNDC8 mRNA (PMID 27392435)
- [Cisplatin co-treated with jinfukang] results in decreased expression of FOSB mRNA (PMID 27392435)
- Cisplatin promotes the reaction [jinfukang results in decreased expression of FOSL1 mRNA] (PMID 27392435)
- jinfukang promotes the reaction [Cisplatin results in decreased expression of FOSL1 mRNA] (PMID 27392435)
- Cisplatin promotes the reaction [jinfukang results in decreased expression of FOSL2 mRNA] (PMID 27392435)
- jinfukang promotes the reaction [Cisplatin results in decreased expression of FOSL2 mRNA] (PMID 27392435)
- [Cisplatin co-treated with jinfukang] results in decreased expression of FOXA3 mRNA (PMID 27392435)
- [Cisplatin co-treated with jinfukang] results in decreased expression of FOXD1 mRNA (PMID 27392435)
- [Cisplatin co-treated with jinfukang] results in increased expression of FOXD2 mRNA (PMID 27392435)
- [Cisplatin co-treated with jinfukang] results in decreased expression of FOXD4 mRNA (PMID 27392435)
- [Cisplatin co-treated with jinfukang] results in decreased expression of FOXF2 mRNA (PMID 27392435)
- [Cisplatin co-treated with jinfukang] results in increased expression of FOXL2NB mRNA (PMID 27392435)
- [Cisplatin co-treated with jinfukang] results in increased expression of FOXO4 mRNA (PMID 27392435)
- [Cisplatin co-treated with jinfukang] results in decreased expression of FOXP1 mRNA (PMID 27392435)
- [Cisplatin co-treated with jinfukang] results in increased expression of FOXRED2 mRNA (PMID 27392435)
- [Cisplatin co-treated with jinfukang] results in increased expression of FOXS1 mRNA (PMID 27392435)
- [Cisplatin co-treated with jinfukang] results in decreased expression of FRAS1 mRNA (PMID 27392435)
- [Cisplatin co-treated with jinfukang] results in increased expression of FRAT1 mRNA (PMID 27392435)
- [Cisplatin co-treated with jinfukang] results in increased expression of FRMD3 mRNA (PMID 27392435)
- [Cisplatin co-treated with jinfukang] results in decreased expression of FRMD6 mRNA (PMID 27392435)
- [Cisplatin co-treated with jinfukang] results in increased expression of FRMD8 mRNA (PMID 27392435)
- [Cisplatin co-treated with jinfukang] results in increased expression of FRS3 mRNA (PMID 27392435)
- [Cisplatin co-treated with jinfukang] results in decreased expression of FRYL mRNA (PMID 27392435)
- [Cisplatin co-treated with jinfukang] results in increased expression of FSCN1 mRNA (PMID 27392435)
- [Cisplatin co-treated with jinfukang] results in decreased expression of FSCN2 mRNA (PMID 27392435)
- [Cisplatin co-treated with jinfukang] results in increased expression of FSD1 mRNA (PMID 27392435)
- [Cisplatin co-treated with jinfukang] results in decreased expression of FST mRNA (PMID 27392435)
- [Cisplatin co-treated with jinfukang] results in decreased expression of FSTL1 mRNA (PMID 27392435)
- [Cisplatin co-treated with jinfukang] results in decreased expression of FSTL3 mRNA (PMID 27392435)
- [Cisplatin co-treated with jinfukang] results in increased expression of FTL mRNA (PMID 27392435)
- [Cisplatin co-treated with jinfukang] results in decreased expression of FUBP1 mRNA (PMID 27392435)
- [Cisplatin co-treated with jinfukang] results in increased expression of FUCA1 mRNA (PMID 27392435)
- [Cisplatin co-treated with jinfukang] results in increased expression of FUZ mRNA (PMID 27392435)
- [Cisplatin co-treated with jinfukang] results in increased expression of FXYD2 mRNA (PMID 27392435)
- [Cisplatin co-treated with jinfukang] results in increased expression of FXYD3 mRNA (PMID 27392435)
- [Cisplatin co-treated with jinfukang] results in increased expression of FYCO1 mRNA (PMID 27392435)
- Cisplatin promotes the reaction [jinfukang results in decreased expression of FYN mRNA] (PMID 27392435)
- jinfukang promotes the reaction [Cisplatin results in decreased expression of FYN mRNA] (PMID 27392435)
- [Cisplatin co-treated with jinfukang] results in decreased expression of FZD2 mRNA (PMID 27392435)
- [Cisplatin co-treated with jinfukang] results in decreased expression of FZD8 mRNA (PMID 27392435)
- [Cisplatin co-treated with jinfukang] results in decreased expression of G2E3 mRNA (PMID 27392435)
- [Cisplatin co-treated with jinfukang] results in increased expression of G6PC3 mRNA (PMID 27392435)
- [Cisplatin co-treated with jinfukang] results in increased expression of G6PD mRNA (PMID 27392435)
- [Cisplatin co-treated with jinfukang] results in increased expression of GAA mRNA (PMID 27392435)
- [Cisplatin co-treated with jinfukang] results in decreased expression of GABPB1 mRNA (PMID 27392435)
- [Cisplatin co-treated with jinfukang] results in increased expression of GABRD mRNA (PMID 27392435)
- [Cisplatin co-treated with jinfukang] results in decreased expression of GABRE mRNA (PMID 27392435)
- [Cisplatin co-treated with jinfukang] results in increased expression of GABRQ mRNA (PMID 27392435)
- [Cisplatin co-treated with jinfukang] results in increased expression of GAD1 mRNA (PMID 27392435)
- Cisplatin promotes the reaction [jinfukang results in decreased expression of GADD45A mRNA] (PMID 27392435)
- jinfukang promotes the reaction [Cisplatin results in decreased expression of GADD45A mRNA] (PMID 27392435)
- Cisplatin promotes the reaction [jinfukang results in decreased expression of GADD45B mRNA] (PMID 27392435)
- jinfukang promotes the reaction [Cisplatin results in decreased expression of GADD45B mRNA] (PMID 27392435)
- [Cisplatin co-treated with jinfukang] results in increased expression of GALE mRNA (PMID 27392435)
- [Cisplatin co-treated with jinfukang] results in increased expression of GALK1 mRNA (PMID 27392435)
- [Cisplatin co-treated with jinfukang] results in increased expression of GALM mRNA (PMID 27392435)
- [Cisplatin co-treated with jinfukang] results in increased expression of GALNT11 mRNA (PMID 27392435)
- [Cisplatin co-treated with jinfukang] results in increased expression of GALNT12 mRNA (PMID 27392435)
- [Cisplatin co-treated with jinfukang] results in increased expression of GALNT18 mRNA (PMID 27392435)
- [Cisplatin co-treated with jinfukang] results in increased expression of GALNT5 mRNA (PMID 27392435)
- [Cisplatin co-treated with jinfukang] results in increased expression of GAMT mRNA (PMID 27392435)
- [Cisplatin co-treated with jinfukang] results in decreased expression of GAR1 mRNA (PMID 27392435)
- [Cisplatin co-treated with jinfukang] results in increased expression of GARNL3 mRNA (PMID 27392435)
- Cisplatin promotes the reaction [jinfukang results in increased expression of GAS2L1 mRNA] (PMID 27392435)
- jinfukang promotes the reaction [Cisplatin results in increased expression of GAS2L1 mRNA] (PMID 27392435)
- [Cisplatin co-treated with jinfukang] results in decreased expression of GAS2L3 mRNA (PMID 27392435)
- [Cisplatin co-treated with jinfukang] results in increased expression of GAS5-AS1 mRNA (PMID 27392435)
- [Cisplatin co-treated with jinfukang] results in increased expression of GAS6-AS1 mRNA (PMID 27392435)
- [Cisplatin co-treated with jinfukang] results in increased expression of GASK1B mRNA (PMID 27392435)
- [Cisplatin co-treated with jinfukang] results in increased expression of GAST mRNA (PMID 27392435)
- [Cisplatin co-treated with jinfukang] results in increased expression of GATA2 mRNA (PMID 27392435)
- [Cisplatin co-treated with jinfukang] results in decreased expression of GATA3 mRNA (PMID 27392435)
- [Cisplatin co-treated with jinfukang] results in decreased expression of GATA6 mRNA (PMID 27392435)
- [Cisplatin co-treated with jinfukang] results in decreased expression of GATAD1 mRNA (PMID 27392435)
- [Cisplatin co-treated with jinfukang] results in increased expression of GATM mRNA (PMID 27392435)
- [Cisplatin co-treated with jinfukang] results in decreased expression of GBP1 mRNA (PMID 27392435)
- [Cisplatin co-treated with jinfukang] results in increased expression of GCAT mRNA (PMID 27392435)
- [Cisplatin co-treated with jinfukang] results in increased expression of GCDH mRNA (PMID 27392435)
- [Cisplatin co-treated with jinfukang] results in increased expression of GCH1 mRNA (PMID 27392435)
- [Cisplatin co-treated with jinfukang] results in increased expression of GCHFR mRNA (PMID 27392435)
- Cisplatin promotes the reaction [jinfukang results in increased expression of GCLM mRNA] (PMID 27392435)
- jinfukang promotes the reaction [Cisplatin results in increased expression of GCLM mRNA] (PMID 27392435)
- [Cisplatin co-treated with jinfukang] results in increased expression of GCNT3 mRNA (PMID 27392435)
- [Cisplatin co-treated with jinfukang] results in decreased expression of GDF6 mRNA (PMID 27392435)
- [Cisplatin co-treated with jinfukang] results in increased expression of GDPGP1 mRNA (PMID 27392435)
- [Cisplatin co-treated with jinfukang] results in decreased expression of GEM mRNA (PMID 27392435)
- [Cisplatin co-treated with jinfukang] results in increased expression of GEMIN8P4 mRNA (PMID 27392435)
- [Cisplatin co-treated with jinfukang] results in decreased expression of GFOD1 mRNA (PMID 27392435)
- [Cisplatin co-treated with jinfukang] results in decreased expression of GFPT2 mRNA (PMID 27392435)
- [Cisplatin co-treated with jinfukang] results in decreased expression of GFRA1 mRNA (PMID 27392435)
- [Cisplatin co-treated with jinfukang] results in increased expression of GGCT mRNA (PMID 27392435)
- [Cisplatin co-treated with jinfukang] results in decreased expression of GGN mRNA (PMID 27392435)
- [Cisplatin co-treated with jinfukang] results in decreased expression of GGNBP2 mRNA (PMID 27392435)
- [Cisplatin co-treated with jinfukang] results in increased expression of GGT1 mRNA (PMID 27392435)
- [Cisplatin co-treated with jinfukang] results in increased expression of GGT8P mRNA (PMID 27392435)
- [Cisplatin co-treated with jinfukang] results in increased expression of GHDC mRNA (PMID 27392435)
- [Cisplatin co-treated with jinfukang] results in decreased expression of GINS3 mRNA (PMID 27392435)
- [Cisplatin co-treated with jinfukang] results in increased expression of GINS4 mRNA (PMID 27392435)
- [Cisplatin co-treated with jinfukang] results in increased expression of GIPR mRNA (PMID 27392435)
- [Cisplatin co-treated with jinfukang] results in increased expression of GIT1 mRNA (PMID 27392435)
- [Cisplatin co-treated with jinfukang] results in increased expression of GJA3 mRNA (PMID 27392435)
- [Cisplatin co-treated with jinfukang] results in decreased expression of GJC1 mRNA (PMID 27392435)
- [Cisplatin co-treated with jinfukang] results in increased expression of GJD3 mRNA (PMID 27392435)
- [Cisplatin co-treated with jinfukang] results in increased expression of GK mRNA (PMID 27392435)
- [Cisplatin co-treated with jinfukang] results in decreased expression of GKAP1 mRNA (PMID 27392435)
- [Cisplatin co-treated with jinfukang] results in decreased expression of GLCCI1 mRNA (PMID 27392435)
- [Cisplatin co-treated with jinfukang] results in increased expression of GLE1 mRNA (PMID 27392435)
- [Cisplatin co-treated with jinfukang] results in decreased expression of GLI1 mRNA (PMID 27392435)
- [Cisplatin co-treated with jinfukang] results in decreased expression of GLI2 mRNA (PMID 27392435)
- [Cisplatin co-treated with jinfukang] results in decreased expression of GLIPR1 mRNA (PMID 27392435)
- [Cisplatin co-treated with jinfukang] results in decreased expression of GLIS3 mRNA (PMID 27392435)
- [Cisplatin co-treated with jinfukang] results in decreased expression of GLIS3-AS1 mRNA (PMID 27392435)
- [Cisplatin co-treated with jinfukang] results in increased expression of GLMP mRNA (PMID 27392435)
- [Cisplatin co-treated with jinfukang] results in decreased expression of GLP2R mRNA (PMID 27392435)
- [Cisplatin co-treated with jinfukang] results in decreased expression of GLS mRNA (PMID 27392435)
- [Cisplatin co-treated with jinfukang] results in increased expression of GLT8D1 mRNA (PMID 27392435)
- [Cisplatin co-treated with jinfukang] results in increased expression of GLYCTK mRNA (PMID 27392435)
- [Cisplatin co-treated with jinfukang] results in increased expression of GM2A mRNA (PMID 27392435)
- [Cisplatin co-treated with jinfukang] results in increased expression of GMCL1 mRNA (PMID 27392435)
- [Cisplatin co-treated with jinfukang] results in decreased expression of GMDS mRNA (PMID 27392435)
- [Cisplatin co-treated with jinfukang] results in decreased expression of GMEB2 mRNA (PMID 27392435)
- [Cisplatin co-treated with jinfukang] results in increased expression of GMFG mRNA (PMID 27392435)
- [Cisplatin co-treated with jinfukang] results in increased expression of GMNN mRNA (PMID 27392435)
- [Cisplatin co-treated with jinfukang] results in increased expression of GMPPA mRNA (PMID 27392435)
- [Cisplatin co-treated with jinfukang] results in increased expression of GNAI2 mRNA (PMID 27392435)
- [Cisplatin co-treated with jinfukang] results in decreased expression of GNAT2 mRNA (PMID 27392435)
- [Cisplatin co-treated with jinfukang] results in decreased expression of GNB1L mRNA (PMID 27392435)
- [Cisplatin co-treated with jinfukang] results in decreased expression of GNG12 mRNA (PMID 27392435)
- [Cisplatin co-treated with jinfukang] results in decreased expression of GNG3 mRNA (PMID 27392435)
- [Cisplatin co-treated with jinfukang] results in decreased expression of GNG5 mRNA (PMID 27392435)
- [Cisplatin co-treated with jinfukang] results in decreased expression of GNMT mRNA (PMID 27392435)
- [Cisplatin co-treated with jinfukang] results in increased expression of GNPDA1 mRNA (PMID 27392435)
- [Cisplatin co-treated with jinfukang] results in increased expression of GNPTG mRNA (PMID 27392435)
- [Cisplatin co-treated with jinfukang] results in decreased expression of GNRH2 mRNA (PMID 27392435)
- [Cisplatin co-treated with jinfukang] results in decreased expression of GOPC mRNA (PMID 27392435)
- [Cisplatin co-treated with jinfukang] results in decreased expression of GPAT3 mRNA (PMID 27392435)
- [Cisplatin co-treated with jinfukang] results in decreased expression of GPC6 mRNA (PMID 27392435)
- [Cisplatin co-treated with jinfukang] results in increased expression of GPCPD1 mRNA (PMID 27392435)
- [Cisplatin co-treated with jinfukang] results in decreased expression of GPD1 mRNA (PMID 27392435)
- [Cisplatin co-treated with jinfukang] results in increased expression of GPD1L mRNA (PMID 27392435)
- [Cisplatin co-treated with jinfukang] results in decreased expression of GPN2 mRNA (PMID 27392435)
- [Cisplatin co-treated with jinfukang] results in increased expression of GPR153 mRNA (PMID 27392435)
- [Cisplatin co-treated with jinfukang] results in decreased expression of GPR176 mRNA (PMID 27392435)
- [Cisplatin co-treated with jinfukang] results in decreased expression of GPR27 mRNA (PMID 27392435)
- [Cisplatin co-treated with jinfukang] results in decreased expression of GPR39 mRNA (PMID 27392435)
- [Cisplatin co-treated with jinfukang] results in decreased expression of GPR75 mRNA (PMID 27392435)
- [Cisplatin co-treated with jinfukang] results in decreased expression of GPR75-ASB3 mRNA (PMID 27392435)
- [Cisplatin co-treated with jinfukang] results in increased expression of GPRIN1 mRNA (PMID 27392435)
- [Cisplatin co-treated with jinfukang] results in increased expression of GPX1 mRNA (PMID 27392435)
- [Cisplatin co-treated with jinfukang] results in increased expression of GPX2 mRNA (PMID 27392435)
- Cisplatin promotes the reaction [jinfukang results in increased expression of GRAMD4 mRNA] (PMID 27392435)
- jinfukang promotes the reaction [Cisplatin results in increased expression of GRAMD4 mRNA] (PMID 27392435)
- [Cisplatin co-treated with jinfukang] results in increased expression of GREB1 mRNA (PMID 27392435)
- [Cisplatin co-treated with jinfukang] results in decreased expression of GREB1L mRNA (PMID 27392435)
- [Cisplatin co-treated with jinfukang] results in decreased expression of GREM1 mRNA (PMID 27392435)
- [Cisplatin co-treated with jinfukang] results in increased expression of GRHL3 mRNA (PMID 27392435)
- [Cisplatin co-treated with jinfukang] results in decreased expression of GRID1 mRNA (PMID 27392435)
- [Cisplatin co-treated with jinfukang] results in decreased expression of GRIK5 mRNA (PMID 27392435)
- [Cisplatin co-treated with jinfukang] results in increased expression of GRIN2C mRNA (PMID 27392435)
- [Cisplatin co-treated with jinfukang] results in increased expression of GRIN3B mRNA (PMID 27392435)
- [Cisplatin co-treated with jinfukang] results in decreased expression of GRIP1 mRNA (PMID 27392435)
- [Cisplatin co-treated with jinfukang] results in increased expression of GRIP2 mRNA (PMID 27392435)
- [Cisplatin co-treated with jinfukang] results in increased expression of GRN mRNA (PMID 27392435)
- [Cisplatin co-treated with jinfukang] results in increased expression of GRTP1 mRNA (PMID 27392435)
- [Cisplatin co-treated with jinfukang] results in increased expression of GSAP mRNA (PMID 27392435)
- [Cisplatin co-treated with jinfukang] results in increased expression of GSDMD mRNA (PMID 27392435)
- [Cisplatin co-treated with jinfukang] results in increased expression of GSDME mRNA (PMID 27392435)
- [Cisplatin co-treated with jinfukang] results in increased expression of GSEC mRNA (PMID 27392435)
- [Cisplatin co-treated with jinfukang] results in increased expression of GSR mRNA (PMID 27392435)
- [Cisplatin co-treated with jinfukang] results in increased expression of GSS mRNA (PMID 27392435)
- [Cisplatin co-treated with jinfukang] results in increased expression of GSTA4 mRNA (PMID 27392435)
- [Cisplatin co-treated with jinfukang] results in increased expression of GSTM4 mRNA (PMID 27392435)
- [Cisplatin co-treated with jinfukang] results in increased expression of GSTO1 mRNA (PMID 27392435)
- Cisplatin promotes the reaction [jinfukang results in decreased expression of GTPBP4 mRNA] (PMID 27392435)
- jinfukang promotes the reaction [Cisplatin results in decreased expression of GTPBP4 mRNA] (PMID 27392435)
- [Cisplatin co-treated with jinfukang] results in decreased expression of GXYLT2 mRNA (PMID 27392435)
- [Cisplatin co-treated with jinfukang] results in decreased expression of GYS2 mRNA (PMID 27392435)
- [Cisplatin co-treated with jinfukang] results in decreased expression of H1-0 mRNA (PMID 27392435)
- [Cisplatin co-treated with jinfukang] results in decreased expression of H1-2 mRNA (PMID 27392435)
- [Cisplatin co-treated with jinfukang] results in decreased expression of H1-6 mRNA (PMID 27392435)
- [Cisplatin co-treated with jinfukang] results in increased expression of H19 mRNA (PMID 27392435)
- [Cisplatin co-treated with jinfukang] results in decreased expression of H2AC13 mRNA (PMID 27392435)
- [Cisplatin co-treated with jinfukang] results in decreased expression of H2AC17 mRNA (PMID 27392435)
- [Cisplatin co-treated with jinfukang] results in decreased expression of H2AC20 mRNA (PMID 27392435)
- [Cisplatin co-treated with jinfukang] results in decreased expression of H2AC21 mRNA (PMID 27392435)
- [Cisplatin co-treated with jinfukang] results in increased expression of H2AC7 mRNA (PMID 27392435)
- [Cisplatin co-treated with jinfukang] results in increased expression of H2BC11 mRNA (PMID 27392435)
- [Cisplatin co-treated with jinfukang] results in decreased expression of H2BC15 mRNA (PMID 27392435)
- [Cisplatin co-treated with jinfukang] results in decreased expression of H2BC20P mRNA (PMID 27392435)
- [Cisplatin co-treated with jinfukang] results in decreased expression of H2BC4 mRNA (PMID 27392435)
- [Cisplatin co-treated with jinfukang] results in decreased expression of H2BC6 mRNA (PMID 27392435)
- [Cisplatin co-treated with jinfukang] results in decreased expression of H3-3B mRNA (PMID 27392435)
- [Cisplatin co-treated with jinfukang] results in decreased expression of H3C13 mRNA (PMID 27392435)
- [Cisplatin co-treated with jinfukang] results in decreased expression of H3C2 mRNA (PMID 27392435)
- [Cisplatin co-treated with jinfukang] results in increased expression of H3C4 mRNA (PMID 27392435)
- [Cisplatin co-treated with jinfukang] results in increased expression of H3C8 mRNA (PMID 27392435)
- [Cisplatin co-treated with jinfukang] results in decreased expression of H4C1 mRNA (PMID 27392435)
- [Cisplatin co-treated with jinfukang] results in decreased expression of H4C3 mRNA (PMID 27392435)
- [Cisplatin co-treated with jinfukang] results in decreased expression of H4C5 mRNA (PMID 27392435)
- [Cisplatin co-treated with jinfukang] results in decreased expression of H4C8 mRNA (PMID 27392435)
- [Cisplatin co-treated with jinfukang] results in increased expression of HACL1 mRNA (PMID 27392435)
- [Cisplatin co-treated with jinfukang] results in increased expression of HADH mRNA (PMID 27392435)
- [Cisplatin co-treated with jinfukang] results in increased expression of HAGH mRNA (PMID 27392435)
- [Cisplatin co-treated with jinfukang] results in increased expression of HAGLR mRNA (PMID 27392435)
- [Cisplatin co-treated with jinfukang] results in increased expression of HAP1 mRNA (PMID 27392435)
- [Cisplatin co-treated with jinfukang] results in decreased expression of HAR1B mRNA (PMID 27392435)
- [Cisplatin co-treated with jinfukang] results in decreased expression of HAS2 mRNA (PMID 27392435)
- [Cisplatin co-treated with jinfukang] results in decreased expression of HAS2-AS1 mRNA (PMID 27392435)
- [Cisplatin co-treated with jinfukang] results in decreased expression of HAUS2 mRNA (PMID 27392435)
- [Cisplatin co-treated with jinfukang] results in increased expression of HAUS4 mRNA (PMID 27392435)
- [Cisplatin co-treated with jinfukang] results in increased expression of HBQ1 mRNA (PMID 27392435)
- [Cisplatin co-treated with jinfukang] results in decreased expression of HCFC2 mRNA (PMID 27392435)
- [Cisplatin co-treated with jinfukang] results in increased expression of HCG25 mRNA (PMID 27392435)
- [Cisplatin co-treated with jinfukang] results in increased expression of HDAC5 mRNA (PMID 27392435)
- Cisplatin promotes the reaction [jinfukang results in decreased expression of HDAC9 mRNA] (PMID 27392435)
- jinfukang promotes the reaction [Cisplatin results in decreased expression of HDAC9 mRNA] (PMID 27392435)
- [Cisplatin co-treated with jinfukang] results in increased expression of HDDC3 mRNA (PMID 27392435)
- [Cisplatin co-treated with jinfukang] results in increased expression of HDHD3 mRNA (PMID 27392435)
- [Cisplatin co-treated with jinfukang] results in decreased expression of HDX mRNA (PMID 27392435)
- [Cisplatin co-treated with jinfukang] results in decreased expression of HECW2 mRNA (PMID 27392435)
- [Cisplatin co-treated with jinfukang] results in increased expression of HEMK1 mRNA (PMID 27392435)
- [Cisplatin co-treated with jinfukang] results in increased expression of HENMT1 mRNA (PMID 27392435)
- [Cisplatin co-treated with jinfukang] results in increased expression of HERC5 mRNA (PMID 27392435)
- Cisplatin promotes the reaction [jinfukang results in decreased expression of HES1 mRNA] (PMID 27392435)
- jinfukang promotes the reaction [Cisplatin results in decreased expression of HES1 mRNA] (PMID 27392435)
- [Cisplatin co-treated with jinfukang] results in increased expression of HES2 mRNA (PMID 27392435)
- [Cisplatin co-treated with jinfukang] results in decreased expression of HES4 mRNA (PMID 27392435)
- [Cisplatin co-treated with jinfukang] results in increased expression of HES6 mRNA (PMID 27392435)
- [Cisplatin co-treated with jinfukang] results in increased expression of HEXIM2 mRNA (PMID 27392435)
- [Cisplatin co-treated with jinfukang] results in decreased expression of HEY1 mRNA (PMID 27392435)
- [Cisplatin co-treated with jinfukang] results in increased expression of HFE mRNA (PMID 27392435)
- [Cisplatin co-treated with jinfukang] results in increased expression of HGSNAT mRNA (PMID 27392435)
- [Cisplatin co-treated with jinfukang] results in increased expression of HIBCH mRNA (PMID 27392435)
- [Cisplatin co-treated with jinfukang] results in increased expression of HIC1 mRNA (PMID 27392435)
- [Cisplatin co-treated with jinfukang] results in increased expression of HIC2 mRNA (PMID 27392435)
- [Cisplatin co-treated with jinfukang] results in decreased expression of HIGD1B mRNA (PMID 27392435)
- [Cisplatin co-treated with jinfukang] results in increased expression of HILPDA mRNA (PMID 27392435)
- [Cisplatin co-treated with jinfukang] results in increased expression of HINT2 mRNA (PMID 27392435)
- [Cisplatin co-treated with jinfukang] results in increased expression of HIP1R mRNA (PMID 27392435)
- [Cisplatin co-treated with jinfukang] results in decreased expression of HIVEP1 mRNA (PMID 27392435)
- [Cisplatin co-treated with jinfukang] results in decreased expression of HIVEP2 mRNA (PMID 27392435)
- [Cisplatin co-treated with jinfukang] results in decreased expression of HIVEP3 mRNA (PMID 27392435)
- [Cisplatin co-treated with jinfukang] results in increased expression of HLA-DMA mRNA (PMID 27392435)
- [Cisplatin co-treated with jinfukang] results in increased expression of HLA-DMB mRNA (PMID 27392435)
- [Cisplatin co-treated with jinfukang] results in decreased expression of HLF mRNA (PMID 27392435)
- Cisplatin promotes the reaction [jinfukang results in decreased expression of HLX mRNA] (PMID 27392435)
- jinfukang promotes the reaction [Cisplatin results in decreased expression of HLX mRNA] (PMID 27392435)
- [Cisplatin co-treated with jinfukang] results in decreased expression of HMMR mRNA (PMID 27392435)
